cyflufenamid
Homo sapiens, Comparative Toxicogenomics Database, MeSH C000629566

Interactions in context:
- [Sulfur co-treated with zoxamide co-treated with cyflufenamid] results in decreased expression of BAX mRNA (PMID 35564597)

Effects on cell and tissue processes:
- [Sulfur co-treated with zoxamide co-treated with cyflufenamid] results in increased apoptotic process, in Hep G2 Cells (PMID 35564597)
- [Sulfur co-treated with zoxamide co-treated with cyflufenamid] results in increased apoptotic process, in A549 Cells (PMID 35564597)
- [Sulfur co-treated with zoxamide co-treated with cyflufenamid] results in decreased cell population proliferation, in Hep G2 Cells (PMID 35564597)
- [Sulfur co-treated with zoxamide co-treated with cyflufenamid] results in increased cellular metabolic process, in Hep G2 Cells (PMID 35564597)
- [Sulfur co-treated with zoxamide co-treated with cyflufenamid] affects reactive oxygen species metabolic process, in Hep G2 Cells, Intracellular Space (PMID 35564597)
- [Sulfur co-treated with zoxamide co-treated with cyflufenamid] affects reactive oxygen species metabolic process, in A549 Cells, Intracellular Space (PMID 35564597)
- [[Sulfur co-treated with zoxamide co-treated with cyflufenamid] affects reactive oxygen species metabolic process] which results in decreased abundance of Reactive Oxygen Species, in Hep G2 Cells, Intracellular Space (PMID 35564597)
- [[Sulfur co-treated with zoxamide co-treated with cyflufenamid] affects reactive oxygen species metabolic process] which results in decreased abundance of Reactive Oxygen Species, in A549 Cells, Intracellular Space (PMID 35564597)
